Relations of Homo sapiens TEX52 in Comparative Toxicogenomics Database, through Pathway Commons

TEX52 is affected by aristolochic acid A [PMID 33212167].